Reaction pattern (SMIRKS) and its reactant and product patterns
[O:12]=[S:1]1(=[O:2])[#6:11]=,:[#6:10]-[c:9]2[c:8][c:7][c:6][c:5][c:3]12
[#8]([H])-[c:3]1[c:5][c:6][c:7][c:8][c:9]1-[#6:10]=,:[#6:11][S:1]([#8-:2])=[O:12]

Rule Benzothiophene-S,S-dioxide derivative > 2-Hydroxyphenyl-2-ethenesulfonate derivative: [O:12]=[S:1]1(=[O:2])[#6:11]=,:[#6:10]-[c:9]2[c:8][c:7][c:6][c:5][c:3]12>>[#8]([H])-[c:3]1[c:5][c:6][c:7][c:8][c:9]1-[#6:10]=,:[#6:11][S:1]([#8-:2])=[O:12]